MNXR152992: 8-amino-7-oxononanoate synthase

Reaction: L-alanine + H(+) + pimeloyl-pantetheine-4-phosphorylserine residue = CO2 + (8S)-8-amino-7-oxononanoate + a soluble [acyl-carrier protein]
Mass and charge balanced.
EC numbers: 2.3.1.47 (8-amino-7-oxononanoate synthase)

The same reaction in each source database:
- MetaCyc RXN-11484: a pimeloyl-[acp] + L-alanine + H+ => (8S)-8-amino-7-oxononanoate + CO2 + a soluble [acyl-carrier protein]
